ROX1 regulon (part 3 of 4)
Saccharomyces cerevisiae S288c, YEASTRACT+

Systematic name: YPR065W
Product: Rox1p
Targets: 5140 genes: 429 with DNA binding evidence, 5047 with expression evidence, 336 with both
Sign: positive means that the factor raises the gene's expression

MUP1, RSC1, LST7, ERG25, ADE6, COX18, SPT4, VHT1, ENV11, UPF3, PEX8, TWF1, TOM20, MRP13, PIL1, NNF2, UTP22, PRP31, DBF2, RRP46, ASK10, ESP1, TEL2, MDR1, PCP1,
SRB5, VMA21, VOA1, CLB1, YGR111W, DAM1, SPT6, YGR117C, COG2, YGR122W, PPT1, VSB1, UTP8, YGR130C, PHB1, CAF130, PRE9, LSB1, YGR137W, TPO2, CBF2, SKN1, NAT2, RPL24B, GPC1,
CCM1, CHO2, MTR3, RTS3, GTR2, TRS65, CLC1, YIP1, RBG2, CBP4, ERG1, ATF2, TIM13, QCR9, CRH1, HIP1, XKS1, SKI6, YPP1, PMT6, ELP2, YGR201C, YCH1, ADE3, TDA10,
MVB12, CIR1, SER2, TRX2, ZPR1, RPS0A, RSM27, GPI1, CCH1, CRM1, MRPL9, TOS2, PET54, HSV2, DIE2, NAS6, PHO81, YHB1, MIC26, PEX21, PFK1, LSC2, BRF1, RIE1, NOP19,
GCN5, PUP2, COQ6, MTM1, TNA1, APL6, BUD32, SAY1, YGR266W, FOL2, HUA1, YTA7, SLH1, EFG1, RNH70, SCW4, YOR1, BGL2, ERV29, COS6, YRF1-3, YHL049C, COS8, EFM1, VMR1,
SBP1, RPL8A, ECM29, OCA5, WSC4, RIM101, YHL026C, NPR3, AIM17, YHL017W, PRS3, STE20, LAG1, RPL14B, OSH7, QCR10, TCD1, GPA1, TIM10, STP2, ERG11, SOD2, TDA3, RPL27A, VPS29,
ARD1, YSC84, YSC83, ARG4, YHR020W, MAS2, VMA16, RPN1, DAP2, YHI9, SLT2, RRM3, ERC1, PUT2, MSC7, VMA10, NCP1, DOG2, DDE1, YHK8, FSH1, COX6, CIC1, YHR054C, RSC30,
CPR2, VMA22, GIC1, PAN5, SSZ1, RRP3, SSF1, DYS1, RRP4, ERG7, OSH3, QNS1, PPE1, PTC7, YHR078W, IRE1, LAM4, KSP1, SAM35, STE12, IPI1, NAM8, RTC3, YNG2, HXT4,
SFB3, TRA1, GEP4, BIG1, SBE22, GRE3, CDC12, GGA2, ERP5, YHR112C, APE4, BZZ1, DMA1, TOM71, ORC6, SET1, MSH1, LSM12, CIA2, EPT1, YHS7, FUR1, ARP1, YHR131C, ECM14,
IGO2, NSG1, YHR138C, DSE2, DCD1, MRPL6, MTC6, SPO12, RTT107, LAM1, MPC2, SOL3, DNA2, PRP8, CTR2, OYE2, SVP26, GND1, KOG1, IKI1, GPI16, ERG9, CTF8, LNP1, EGD2,
MDM31, NVJ1, UTP9, AIM46, PPX1, SET5, BAT1, YHR219W, YIL177C, VTH1, IMA3, SUC2, SMU2, COA1, UBP7, GUT2, VPR1, ESL1, SLN1, PAN6, NDC80, SSL2, CCT2, TMA108, OM45,
FLX1, RPL16A, FKH1, ASG1, TAO3, MET18, STH1, AYR1, QDR2, QDR1, RPI1, RHO3, PRM5, HIS5, NUP159, POR2, COX5B, HPM1, SEC24, YIL108W, PFK26, MOB1, DPH1, FMC1, BMT5,
LYS12, RSM25, UTP25, ICE2, AVT7, AIM19, KTR7, CAB2, THS1, RCI37, SEC28, SER33, MAM33, SEC6, YIL067C, FIS1, EFM4, YRB2, ARC15, YIL059C, VHR1, PCL7, DFG10, NEO1, SYG1,
PIG2, AGE2, CBR1, GVP36, APQ12, TED1, NOT3, CST6, CKA1, CAP2, BCY1, ULP2, SSM4, EMC5, IRR1, YKE4, RPB3, HIS6, VID28, SNL1, BAR1, MNT3, TIR3, DOT5, EST3,
FAA3, NAS2, EPS1, BET1, INP51, SGN1, MPH1, DJP1, EGH1, PRI1, MSL1, DSN1, STS1, SQT1, MRS1, SEC11, DAL81, LYS1, NRE1, IRC24, HYR1, GTT1, YIR043C, YIR044C, YJL225C,
VTH2, YJL213W, OPT1, PEX2, NUC1, LAA1, RCY1, ACO2, YJL193W, SOP4, SWE1, MNN5, ATG36, MNN11, ATP12, PFD1, ATG27, SWI3, KRE9, CPS1, TOH1, SET2, ERG20, QCR8, HAL5,
TPK1, CIS3, FAR1, SSY5, FBP26, VPS35, RPA34, TIM17, IRC9, RPB4, LCB3, AIM23, URA2, TRK1, PBS2, NIT2, GCD14, LSM1, ALB1, PHO86, NCA3, ASF1, MDV1, GZF3, UTP10,
GSH1, MRPL49, BCK1, RRN7, APS3, BBC1, MPS3, YJL017W, TPH3, CCT3, VTC4, RPC17, NOP9, CCT8, CTK2, CYR1, SYS1, COX16, PRE3, AVT1, MRX12, APL1, POL31, SUI2, SPC1,
PEX39, GPI14, TMA22, YJR015W, ILV3, ESS1, TES1, MDE1, BNA1, RBH2, GEA1, CPR7, RAV1, PET191, GEF1, URB2, NUP85, POL32, VPS55, SSC1, TAH11, ANB1, CYC1, UTR1, OSM1,
RAD7, KCH1, YJR056C, CDC8, APS2, PTK2, NTA1, CCT5, ARP3, TOR1, YAE1, RFC2, HAM1, LIA1, OPI3, MOG1, HOC1, MIR1, AIM24, ACF4, YJR084W, TMH11, STE18, EMC2, BIR1,
JSN1, BUD4, FIP1, RPL43B, YJR096W, YUH1, AIM25, RSM26, VPS25, URA8, SOD1, ADO1, LIH1, CPA2, YMR1, STE24, ILM1, ATP2, ENT3, VPS70, RSF2, STR2, MNS1, NMD5, XPT1,
SGM1, TIM8, MET5, IML1, HOM6, HIR3, IPA1, YJR142W, PMT4, MGM101, RPS4A, BAT2, DAN1, COS5, YKL222C, COS9, YRA2, DOA1, SAC1, TRP3, UBA1, EMC3, ADD66, LOS1, EAP1,
TOR2, MNN4, PEX1, YKT6, MIA40, MST1, SDS22, ACP1, CNB1, HYM1, MTR2, ASH1, SPE1, FAS1, COY1, LST4, ZRT3, TPO5, SNU114, MRPL38, KKQ8, MRP49, MCD4, PIR1, ELF1,
APE2, RSM22, NNR2, MCR1, SDH1, RPT1, RPC25, MRP8, SDH3, TGL1, MRPL31, CMC1, APL2, OCT1, RCI50, SHE2, MYO3, PMU1, PGM1, YPK1, RRN3, VPH2, SBA1, PRR1, RAD27,
ABF1, HAP4, AAT1, SEG2, GFA1, APE1, YPF1, MTC2, CWP1, YKL091C, CYT2, MDH1, VMA5, SMY1, PSG1, YKL076C, AAN1, LHS1, YKL069W, NUP100, YNK1, YET1, MNR2, MSN4, NUP120,
TMA19, DEF1, MDM35, ASK1, SFK1, CSE4, ANR2, DCW1, PRI2, PHD1, SPC42, VPS24, NFU1, PTM1, RGT1, UGP1, TUL1, YKL033W-A, TTI1, PAN3, URA6, MAK11, SPT23, SWD2, HCS1,
ATP7, PUT3, URB1, ARC19, CCE1, UFD4, LAC1, CAP1, SFT1, BYE1, AUR1, MRP17, DID4, MET14, VPS1, PAP1, OSH6, MRPL13, RSC4, FOX2, FPT1, PRY2, MIC60, YKR018C, ALY1,
DBP7, GCN3, BCH2, SAP190, GMH1, SPO14, DID2, CAF4, SPC34, KAE1, UIP5, PLN1, TRK2, HFL1, MRS4, RHO4, KTR2, LAS1, OAF3, PAM17, CCP1, GPT2, BET3, MET1, YKR070W,
DRE2, SIS2, AIM29, TRZ1, NUP133, MRPL20, OMA1, TVP38, TGL4, PXL1, SRL3, PTR2, SKG1, YLL066C, MHT1, GTT2, HSU1, YCT1, FRE6, COF1, LDB18, YBT1, RPL8B, SDH2, VPS13,
UBI4, PRP19, GRC3, RIX7, YLL032C, GPI13, FRA1, ISA1, POM33, COX19, DPS1, BPT1, EMC6, YEH1, PSR1, MMM1, ORC3, DNM1, YLR001C, NOC3, SSL1, NSE1, PAM18, PML1, MEU1,
POM34, YEH2, IRC25, SED5, ADE16, RAD5, SMF3, YLR036C, COX12, RIC1, YLR046C, MLO50, EMA19, IES3, SPT8, MNL2, REX2, FRS1, BMT6, PER33, SND2, SPC3, FYV7, MEF1, RGR1,
LAM6, FMP25, BOS1, SIC1, EMP70, RAX2, ARP6, SMC4, CSF1, GAA1, ALT1, XDJ1, NYV1, IOC2, KIN2, HRT3, ERG27, APC9, CDC45, LCL2, REA1, REX3, YLR112W, HOG1, AVL9,
CLF1, TML25, YPS1, YPS3, DIP2, ZRT2, CKI1, RKM5, SLS1, DPH6, ACF2, SPE4, SMD3, PEP3, YLR152C, ACS2, RNH203, ASP3-1, ASP3-2, ASP3-3, ASP3-4, MAS1, SEC10, APS1, DPH5,
RFX1, TFS1, YLR179C, VTA1, EMG1, MDL1, PEX13, HCR1, UPS1, NCW2, NMT1, NOP56, PBA1, COQ9, HRD3, SEC13, PNP1, CLB4, TUB4, CDC123, CPR6, MSC3, CCC1, RSA3, IFH1,
UCC1, YLR225C, BUR2, ECM22, CDC42, BNA5, EST1, THI7, VPS34, CSC1, GPN3, MAP1, CDD1, ERF2, IRC20, RCK2, YEF3, SSP120, CQD2, NDL1, HAP1, YLR257W, GSY2, HSP60, LCB5,
VPS63, YPT6, NEJ1, PDR8, SEC22, DCS1, CMG1, YCS4, MCM5, YSH1, YLR278C, PUT7, NNT1, CTS1, YLR287C, MEC3, COQ11, GCD7, YLR294C, YLR297W, ECM38, EXG1, HRI1, ACO1, STT4,
UBC12, IMH1, BUD6, SFH1, NMA1, CHS5, MID2, RPS25B, NUP2, SGD1, VRP1, FKS1, YLR345W, KAP95, NIT3, LUG1, BUD8, TAL1, VPS38, DCR2, MDM30, ARC18, ROM2, ELO3, VID22,
SEC61, NAM2, SMC6, IKI3, VAC14, REH1, STE23, CCW14, CST9, COX8, VPS33, SKI2, DUS3, SFP1, SEI1, DUS4, GAG1, UTP21, VIP1, INA1, PUN1, CDC73, YLR419W, URA4, RPN13,
DCK1, SPP382, TUS1, TDA5, MAG2, CRN1, IMD3, CNA1, TSR2, ECM30, SEC39, ECM7, VMA6, RPL6B, LEU3, SST2, FMP27, PDP3, YLR465C, YRF1-4, YRF1-5, YML133C, COS3, YML131W, ERO1,
COX14, MSC1, RSC9, ERG13, TUB3, GTR1, NDI1, YML119W, NAB6, YML116W-A, VAN1, COQ5, ZDS2, YML108W, URA5, MDM1, NUP188, CUE4, TSL1, ARG81, YML096W, GIM5, PRE8, RPM2, UFO1,
ALO1, TUB1, YML082W, ATP18, TDA9, DUS1, CFF1, CPR3, BET5, HMG1, FPR3, RPL6A, TCB3, COG8, DAK1, ERV41, ORC1, TEM1, OGG1, NTE1, CMP2, SPC2, GAL80, RSE1, GSF2,
PRP39, YMD8, CGI121, AMD1, SRC1, NDC1, USA1, TSA1, YML6, RPS17A, NSE5, APT1, UNG1, OST6, YML018C, PPZ1, TAF11, TRM9, UBX2, ERV25, YML009W-B, MRPL39, ERG6, YAP1, GIS4,
TRM12, GLO1, YPT7, CDC5, MIX17, MVP1, TAF4, PLB1, ADI1, ANY1, SEC59, ERG5, SOK2, STB4, FMS1, MAC1, UBC7, MRPL3, PEX12, YMR027W, FAR8, EIS1, HOF1, ARP9, IMP2,
MSN2, CCS1, IOC4, NUP116, STV1, BUB2, AAC1, SAM37, RNA14, AEP1, TVP18, IRC21, SDD2, PDS5, SEC14, NAM7, ADH3, SEG1, PDL32, VBA1, YTA12, YMR090W, AIP1, UTP15, MTG1,
YMR099C, MUB1, YPK2, PGM2, ILV2, MYO5, HFD1, FOL3, ASC1, ASI1, YMR119W-A, NCW1, PKR1, EPO1, STO1, ECM16, DPI35, ERG29, GID8, GAT2, RIM11, SIP5, RPL13B, NDE1, LDO16,
SWP1, IMP1, YIM1, NUP53, YMR155W, AIM36, MRPS8, DNF3, PAH1, MME1, ALD2, EAR1, DDR48, ECM5, MMT1, FPY1, CTL1, YMR181C, SSO2, RTP1, HSC82, YMR187C, MRPS17, SPG5, GYL1,
ICY1, YMR196W, VTI1, CIK1, TOM40, HFA1, ERG12, YMR209C, MGL2, DML1, EFR3, SCJ1, SKY1, ERG8, FSH2, UBP8, MRE11, MRPL44, MTF1, RRP5, PEP5, RNH1, RNA1, TAF9, BCH1,
CUS1, ZRC1, COA6, FAA4, RKR1, GAD1, HOR7, MLO1, GFD1, COX7, PET111, TIF11, YMR262W, SAP30, CUE1, RSN1, PPA2, RRN9, SCS7, BUL1, PRM15, GPI12, AEP2, ABZ2, HAS1,
HER2, LCB1, PRC1, LIP1, YME2, UBP15, GAS1, PSE1, NIP1, ELP6, TGL3, PRE5, YMR315W, DIA1, FET4, YMR321C, YRF1-6, COS1, RPD3, PEX6, EGT2, PFA3, FIG4, LEM3, KRE1,
VNX1, ABH1, PHA2, ATP11, EMW1, RFA2, SKP2, ZIM17, MCK1, MRPS18, BXI1, TOS6, CLA4, MON2, MRX6, RIM21, MSB3, MID1, CAF40, SEC21, CUS2, YNL285W, WSC2, HCH1, ERG24,
BOR1, GOR1, TOF1, BNI1, LYP1, PIK1, IST1, YIF1, POL2, ORC5, LTO1, ATX1, DSL1, FOL1, GIS2, MRPL17, RPA49, VPS75, SLA2, NAR1, LAP3, KEX2, SIN4, BNI4, CSL4,
PDR16, URE2, CNM67, SQS1, ALG9, PPN2, RAP1, RRG9, VID27, RTT106, PSY2, NNR1, GCR2, CHS1, DUG3, SRP1, MRPL19, NPR1, RPS3, MRPL22, TDA7, MDG1, APC1, PSD1, FMP41,
SKO1, YNL165W, IBD2, RIA1, CBK1, YGP1, ASI2, NSG2, CUZ1, YCK2, ALF1, LSM7, SRV2, YNL134C, CPT1, NRK1, FAR11, SPC98, ESBP6, NMA111, TOM70, NCS2, DCP2, DMA2, YNL115C,
RPC19, CYB5, NOP15, YNL108C, YAF9, LEU4, POL1, AVT4, OCA1, RAS2, PHO23, RHO2, TCB2, MKT1, END3, SAL1, PMS1, SWS2, EOS1, NIS1, MKS1, MSK1, LAT1, TOM7, RPL16B,
FKH2, AQR1, YDJ1, MTQ1, YNL058C, OCA2, VAC7, COX5A, COG5, ALG11, SLM2, YNL046W, LAP2, COG6, YNL040W, BDP1, GPI15, IDH1, NCE103, SIW14, HHT2, CRZ1, SAM50, FAP1, RCM1,
PBI2, PYP1, ASI3, SIS1, LST8, MRP7, HRB1, PET8, RLP7, DOM34, CIT1, ATG3, NRM1, PRP2, URK1, PHO91, ACC1, TIM23, RCF2, ARE2, YNR021W, SNF12, MPP6, SEC12, BUD17,
SSK2, PPG1, HUB1, ABZ1, ARC35, MRPS12, MRX15, MVD1, AGA1, LYS9, POP2, NOG2, HOL1, YNR061C, DSE4, AIF1, CSS3, GRE2, DCP1, PSF3, NOP8, RIB4, RRP40, ARG8, CDC33,
RTC1, PFK27, HRT1, ALR1, VPS68, MDH2, HRP1, SMF1, RPS19A, MCH4, MSN1, SKM1, MSB4, MDY2, INO4, YOL107W, NDJ1, PKH2, SDD3, WRS1, COQ3, RFC4, TRM10, YPQ1, MSH2,
HAL9, MPD2, DUF1, MHF1, ATG19, IRA2, BRX1, MDM20, YOL075C, DSC2, THP1, SDH5, NBA1, NUF2, HST1, RIB2, INP54, MET22, CRT10, APM4, PRS5, MAM3, GPD2, YOL057W, GPM3,
THI20, PSH1, DDR2, SPE2, GAL11, GSH2, RRT8, PSK2, NTG2, NGL1, NOP12, RPP2A, PRE6, YOL036W, MSE1, MIM1, TAT2, TLG2, CMK2, YOL014W, HRD1, HTZ1, PLB3, CSI2, TOP1,
SIN3, PFA4, IZH2, PHO80, RRP6, ALG6, UTP23, SGT2, SLG1, RTS1, YOR015W, ERP4, PET127, HSP10, SFM1, BUB3, STI1, CRS5, AKR2, SHE4, HIR2, CKB2, CUE5, WHI2, IRC23,
TOM6, DBP5, STD1, NOB1, ASE1, SLD7, CYT1, MSA1, ALG8, GYP1, NRT1, SGO1, CDC21, UFE1, SKI7, BUD21, ATX2, DIA2, TGL5, LPX1, OST3, TCB1, YVC1, VPS21, PTC5,
ECM3, CMR2, ARF3, RKI1, YOR097C, KTR1, RAS1, OST2, PIN2, LEU9, INP53, CEX1, TRS33, RPO31, RPT5, GCY1, UBP2, CAT5, IAH1, RGA1, ORT1, YOR131C, VPS17, EFT1, IDH2,
SIA1, RUP1, ARP8, LSC1, THI80, ELG1, MDM32, SPP2, SMP3, MRPL23, RPB2, SLP1, ISN1, PUP1, SME1, MTR10, YRR1, GET4, SEY1, SWT1, GLN4, LCB4, DCS2, MED4, ALE1,
HEM15, LAS17, SER1, TUF1, MSB1, LIP5, MCA1, BFR1, MRM1, YOR203W, DED1, GEP3, NOC2, RET1, PTP2, NPT1, RPB10, MGM1, STE4, SAS5, AIM41, RFC1, STE13, RCN2, MCT1,
ODC2, DSC3, RPB8, ISU2, HER1, WTM2, WTM1, MKK1, MGE1, DFR1, YOR238W, ABP140, MET7, PUS7, ESA1, DGA1, ENV9, CLP1, TUM1, NAT5, SEC63, TRE2, CDC31, RPT4, GCD1,
RPN8, GPN2, DSE3, HRK1, PAC1, VPH1, FSF1, MOD5, RIM20, HEM4, FSH3, PLP2, YOR283W, RRP36, MPD1, SNF2, YPK9, YOR296W, TIM18, MBF1, BUD7, ISW2, RRG7, SLY41, SNU66,
DGK1, COT1, FAA1, HSH49, GNT1, PMT3, PRO2, FRT1, MYO2, SNC2, PDR10, SCD5, MIP1, VMA4, ALA1, KRE5, TEA1, RPA190, TYE7, REV1, PYK2, TFB6, SOG2, MSC6, GDS1,
CIR2, SNX3, PDE2, PRT1, PRE10, PIP2, SCP1, MRS6, NDD1, ALD4, ATF1, YOR385W, PAU21, YRF1-7, SAM3, SAM4, MDL2, PLC1, ACM1, DIM1, DIP5, KEL3, FUM1, CUB1, APM1,
CLN2, VIK1, ATG41, GYP5, RBD2, YPL245W, HUT1, SRP68, IQG1, CIN2, HSP82, ENV7, RVB2, VMA11, SSO1, CET1, ALG5, CHP1, MMT2, FMP40, FLC1, RPL1A, SAR1, CBP3, THI6,
PUS1, NIP7, RKM1, TYW1, PGC1, TPK2, AFT2, ETL1, OXR1, APL5, POS5, MRN1, RTC6, RTT10, TCO89, CBC2, CUP9, SPT14, MRPL40, MEX67, SVS1, YPL162C, BEM4, PET20, AIM44,
TGS1, PEP4, RRD2, PRP46, YPL150W, ATG5, NOP53, KES1, POC4, FRK1, MKK2, UME1, GIP3, ODC1, RDS2, COX11, TAF14, TBF1, HHO1, NAN1, KAP120, TFB2, VPS30, MRP51, IDI1,
HOS3, BEM3, PEX25, GDE1, SSE1, MSD1, ELP4, ATG21, INA17, MGR2, EEB1, SEC62, NOG1, SSU1, GLR1, RLM1, YDC1, ELP3, BRO1, SEN54, MOT1, RPS9A, ATP4, GPI2, GCR1,
YTA6, YPL071C, HTC1, RGL1, VPS28, ALD6, GRX5, PDR12, SUR1, LGE1, KTR6, OAZ1, MNN9, DIG1, CAM1, ELC1, MRX11, YPL039W, SVL3, SUV3, ERG10, SKS1, RMI1, RAD1, ULP1,
VTC3, SWI1, HST2, CIP1, MRPS16, RRP12, TAF3, RET3, NCR1, LSP1, ULA1, SNF8, AIM45, ICL2, HAA1, SUT2, MRX21, TIF6, DSS4, MCM4, ATP20, AGC1, SDD4, EAF3, YME1,
YOP1, APL4, NTO1, HTS1, ARP7, VMA13, ERV2, TIP41, PUF2, RPL43A, THP3, TAH18, ATG11, NHP6A, YPR053C, TFB4, BRR1, YMC1, ARO7, FCY1, ISA2, MED1, YPR071W, NOT5, LTP1,
TKL1, OPY2, MRL1, GRS2, YPR084W, ASA1, SUA7, SRP54, YPR090W, NVJ2, RDS3, SYT1, LEC1, MRPL51, SNT309, RPL11A, PRE2, FHL1, COG4, ISR1, YTH1, RPN7, GLD1, RPC40, MRD1,
PIS1, HOB2, MRI1, CLB2, CLB5, AXL1, YLH47, ANT1, NAT3, SPN1, MSS18, CTF4, RRP9, MEP3, LOA1, TAZ1, KAR3, YPR146C, YPR147C, YPR148C, NCE102, MAY24, PIN3, TPO3, CUR1,
KRE6, GPH1, SGV1, ORC4, TIF3, MMS1, MRP2, JIP5, BSP1, YPR172W, VPS4, DPB2, BET2, PRP4, AOS1, SEC23, DPM1, ATG13, PZF1, RPO26, MLC2, RPC82, QCR2, SGE1, ARR1,
YPR203W, COX1, AI4, AI5_ALPHA, ATP6, OLI1, BDH1, ECM1, CNE1, GPB2, PEX22, OAF1, AIM2, GEM1, BOL3, BOL1, PTA1, ERV46, CDC24, CLN3, RBG1, FUN12, FUN19, POP5, SNC1,
MYO4, FRT2, DRS2, LTE1, PMT2, CCR4, FUN30, TPD3, NTG1, SYN8, DEP1, CYS3, SPO7, FUN14, ERP2, SSA1, EFB1, VPS8, TFC3, NUP60, ERP1, SWD1, RFA1, SEN34, UIP3,
KTD1, DFP2, PRM9, OSH1, IMD1, YBL113C, YBL112C, YBL111C, MIX23, PKC1, SEA4, RTG3, SFT2, ECM21, ATP1, MRX3, MAP2, MRP21, AVT5, TEL1, BOI1, CDC27, ALG3, NUP170, ATG8,
ILS1, KTI11, AST1, PRS4, UBP13, PRX1, KIP1, SKT5, SHP1, PTH2, PTC3, YBL055C, SAS3, PIN4, SEC17, EDE1, COR1, FUI1, PRE7, ERD2, URA7, MRPL16, APL3, YBL036C, POL12,
STU1, HEK2, YBL029C-A, LSM2, NCL1, MCM2, PIM1, HAP3, RFT1, POP8, PEP1, ACH1, SCT1, ALK2, HIR1, LDB7, PDR3, UTP20, HTA2, HTB2, ECM15, NTH2, COQ1, GPI18, RCR1,
UGA2, FLR1, HHT1, IPP1, YBR013C, GRX7, MNN2, CPP1, KAP104, FUR4, POA1, CHS3, SCO2, OLA1, ETR1, YPK3, CDS1, HMT1, PDX3, CSG2, SCO1, CHS2, FAT1, CST26, TCM62,
ZTA1, REB1, RFS1, YBR053C, YRO2, PRP6, MRX18, MUM2, UBP14, TSC3, AKL1, ORC2, TRM7, YBR062C, ALG14, YBR071W, HSP26, RDH54, PFF1, YBR075W, SLM4, SEC18, SPT7, UBC4, TEC1,
MIS1, AAC3, YBR085C-A, IST2, RFC5, POL30, KHA1, TOK1, SRS2, GWT1, TRL1, EXO70, ALY2, IML2, ARP4, SCP160, PRY1, PRY3, NET1, SMC3, PSF2, ARG2, YJL068C, MPM1, DLS1,
LAS21, BNA3, IKS1, ZAP1, LOG1, TIM54, PEP8, IRC8, MTR4, UBX6, AIM22, GYP6, MHP1, NSP1, NUP192, SNX4, KAR2, BET4, MAD2, SDC25, YPR204W, CSH1, LYS20, YIL082W-A, LYS21,
YRF1-8, AAP1

Microarray analysis - WT vs TF Deletion (indirect evidence; Kelley 2009, PMID 19503593). Strain BY4741. Condition: Single colony overnight growth in 10 mL of YPD at 30°C resuspended in 100 mL of YPD media at an OD600 of 0.1 and placed in an orbital shaker at 30°C. Transcription factor gene deletion. Genes positively regulated (38):
MOR1, PAU2, ANP1, FCY22, PET122, MDJ1, ADE57, MTE1, PXR1, CUP1-1, CUP1-2, CRP1, YHR214W-A, SNP1, TIM44, NPA3, GRR1, RRP14, TOA2, PAU17, PDC5, RSO55, RPS30A, BDF1, YML053C,
RPL15B, YMR158C-A, ATM1, RFC3, RHO5, RIO1, RPS30B, RUD3, YOR302W, HRR25, RRP15, YAR068W, YHC3

Microarray analysis - WT vs TF Deletion (indirect evidence; Reimand 2010, PMID 20385592). Strain BY4741; S288C; R1158. Condition: Standard YPD conditions Dataset ewxtracted from The Longhorn Array Database (LAD). Transcription factor gene deletion. Genes negatively regulated (103):
DER1, GPX2, PAF1, CTP1, ATG22, RCR2, ENA5, ENA2, ENA1, HEM13, MRPL1, CAB5, YDR222W, SUR2, CTS2, MUS81, FRD1, NOP16, TIR1, ERG28, SPI1, LOC1, YPI1, ZRT1, MDS3,
PRM8, CGR1, ERG26, SCM4, ERG25, ERG1, RNR4, RTA1, YHK8, RPP1, SPL2, OYE2, COX5B, FMC1, RNR3, TIR3, NRE1, YIR042C, MBB1, RNR2, ANB1, CYC1, LIA1, YJR071W, VPS25,
DAN1, NNK1, RRP14, SFK1, LAC1, RQT4, UTP30, KTR2, GEX2, FYV7, YLR111W, YLR140W, PUT1, YLR296W, YLR297W, HUG1, FMS1, RCH1, YMR135W-A, LDO45, YMR181C, COA6, MLO1, SAP30, TMA23,
SCS7, FET4, YMR320W, PDR17, CYB5, HRB1, RCF2, COQ3, TIR2, YOR225W, ISU2, MCP1, WTM2, WTM1, TMA16, RRP36, MCH5, YOR333C, CTI6, MRX11, YPR015C, UIP3, KTD1, PRM9, ROX3,
SCO2, TIP1, AAC3

Microarray analysis - WT vs TF Deletion (indirect evidence; Reimand 2010, PMID 20385592). Strain BY4741; S288C; R1158. Condition: Standard YPD conditions Dataset ewxtracted from The Longhorn Array Database (LAD). Transcription factor gene deletion. Genes positively regulated (75):
LRE1, SRO9, PGS1, PAT1, PBP4, YDL034W, YDR015C, SIT1, YER138W-A, FTR1, YRF1-2, YFL068W, YFL067W, YFR006W, ADH4, YGL177W, HUR1, YRB30, NUT1, AFT1, PYC1, YGR018C, YGR050C, YGR122C-A, YRF1-3,
YHL050C, MRP4, ARG4, YHR054C, ARO9, YHR219W, RSF2, MNS1, BAT2, MIA40, SHE2, ERG3, VRP1, DIC1, YLR349W, ILV5, IMD3, YRF1-4, YRF1-5, GTR1, RAD10, MSN2, FET3, HSC82, YRF1-6,
SNZ2, CAF120, ORC5, CRS1, LEU4, APP1, MKT1, YDJ1, LAP2, ACC1, AGA1, ENB1, AKR2, WHI2, LPX1, YRF1-7, HSP82, SSU1, SWI1, ROX1, KRE6, BET2, PZF1, YBL113C, PRY1

RNA-seq analysis - WT vs TF Deletion (indirect evidence; PMID 37643155). Strain MEP. Condition: YPD,log: Cells were grown in YP + 2% glucose (YPD) at 30°C, 200 rpm and harvested at log phase as a young control. Genes positively regulated (255):
PHO5, FES1, GRS1, MEC1, YSW1, SHM1, DPB3, YBR284W, KRR1, LEU2, ILV6, CIT2, TRX3, YDL241W, SHR3, NUS1, EXP1, IWR1, LHP1, KNH1, MRX9, GPD1, RPN4, YRB1, ARO3,
KRS1, NRG1, BAP3, EMC10, PET100, ADR1, GLO2, YDR274C, ZIP1, MGP12, YDR341C, ESF1, XRS2, DIT1, PDR15, TIF35, ECM11, TSA2, PSP1, STL1, FDC1, YEL077C, DLD3, HPA3, SDD1,
AFG1, HYP2, PHM8, MXR1, CAJ1, RGI1, MET6, GLC7, YER138W-A, MSH4, AIP5, PES4, HXK2, HFM1, YGL204C, STR3, ARO2, PKP2, AGA2, LEU1, PMA1, PMC1, PEX31, ACB1, FMP48,
ROM1, VAS1, NOP7, RPS23A, FHN1, BTN2, CBP4, SNG1, MES1, BIO2, WSC4, YHR020W, CUP1-2, VMA22, SSZ1, KSP1, PHO12, IMD2, IMA3, XBP1, THS1, RCI37, EFM4, PCL7, HIS6,
YIL014C-A, PDR11, URM1, DAL2, MGA2, SFH5, ROQ1, URA2, TPH3, MET3, ILV3, CPA2, JEN1, URA1, LST4, MNR2, TMA19, GEX2, SNF7, AFB1, FRE8, REA1, YLR126C, ZRT2, ASP3-1,
NOP56, MET17, IMH1, CIS1, DIC1, URA4, IMD3, FPR4, YLR460C, FPR3, COG8, APT1, RSF1, ARG7, YMR114C, YMR206W, YHM2, TIF11, RSN1, SNO2, SNZ2, GIS2, NRD1, PGA2, EAF7,
APJ1, YNL040W, YNL034W, KTR5, YNL018C, SPO1, ACC1, CPR8, BIO3, YNR061C, COS10, IMA2, GRE2, RIB4, MDH2, HRP1, SKM1, IZH4, WRS1, SPO21, ARG1, IZH2, YOR019W, RSB1, YOR072W,
ECM3, CRC1, ORT1, EFT1, ODC2, ABP140, ALA1, GDH1, SUI3, FAS2, FMP40, MF(ALPHA)1, UIP4, GLR1, PDR12, SWI1, HTS1, THP3, ROX1, TKL1, MEP3, YPR148C, TPO3, CUR1, TIF3,
SNR86, BDH1, FUN12, PHO11, ATG8, FUI1, POP8, MIS1, TOK1, ARG3, YAR009C, YBL005W-B, SNR19, YDR098C-B, YDR170W-A, YDR210C-C, YDR261C-C, YDR316W-B, YDR365W-B, YDR365W-A, YER160C, YER138C, YGR161C-D, YGR027W-B, RUF5-2,
LSO2, DPI8, LSO1, YLR157C-B, YLR035C-A, YLR157C-A, YLR227W-B, YLR227W-A, YLR256W-A, YML039W, YMR045C, YNL284C-B, MIP6, YOR142W-B, YPR158C-D, SPO24, YPR137C-B, YPR158W-A, YBL005W-A, YBR012W-B, YDR210C-D, YDR210W-B, YDR261C-D, YDR261W-B, YHR214C-B,
YMR046C, YNL054W-B, YOR192C-B, YPR158W-B, YHR054C-B

RNA-seq analysis - WT vs TF Deletion (indirect evidence; PMID 37643155). Strain MEP. Condition: YPD,48h: Cells were grown in YP + 2% glucose (YPD) at 30°C, 200 rpm and mother cells were harvested 48h after estradiol addition (added at 2h post-inoculation). Genes negatively regulated (229):
YBR096W, HSL7, EXO5, BEM1, CHK1, APE3, CTP1, APA1, KTA1, YCL021W-A, YCL002C, PMT5, SNQ2, ENA2, HEM13, IPT1, TRS85, DOP1, EKI1, MSS4, UPC2, CRF1, FMN1, YDR249C, EXG2,
AKR1, SUR2, PEP7, YPS7, DXO1, ATO3, GPI17, SAM2, EUG1, SIT1, FRD1, URA3, TIR1, HEM14, BUD25, CHO1, ERG28, VTC1, PUG1, RGD2, KEG1, DUG1, COS12, ZRT1, TIP20,
YGL039W, ERG26, GSC2, ORM1, SCM4, ERG25, ENV11, UTP22, CLD1, RTS3, PEX35, YIP1, ERG1, RNR4, TRX2, RTA1, YGR266W, ERV29, MAL13, ARN2, ARN1, EFM1, ERG11, NCP1, YHK8,
ERG7, EPT1, CHS7, MTC6, OYE2, ERG9, FKH1, PRM5, COX5B, HPM1, SER33, RNR3, TIR3, REE1, PHO90, INO1, RNR2, VTC4, MET3, VPS55, ANB1, LIA1, ECM27, YJR128W, TTI2,
DAN1, PGU1, RRN3, STB6, PAN3, SWD2, LAC1, BCH2, PLN1, YSR3, TRZ1, AYT1, MMP1, JLP1, YLL053C, FRE6, YEH1, SMF3, PAU23, ERG3, SPC3, XYL2, GAA1, ERG27, CDC45,
ASP3-2, FRE1, CSC1, ARV1, HAP1, RPS28B, MCM5, CTF3, VPS33, SEI1, INA1, ECM7, ERG13, PHO84, YML083C, TDA9, HMG1, HUG1, GAL80, ANY1, SEC59, ERG5, ADH3, YMR084W, YMR085W,
CTL1, SPG5, ERG2, FMP42, MLO1, LIP1, FET4, YMR320W, ABH1, ERG24, YIF1, CHS1, YNL165W, CPT1, CYB5, RPL9B, YIP3, COQ2, PUL4, YOL162W, ENB1, FRE7, MCH4, HMI1, APM4,
PSK2, IRC10, PHO80, ALG6, TIR4, TIR2, AUS1, AKR2, ATX2, IDH2, SMP3, PDR5, GET4, WTM2, MCH5, MRS2, FIT2, PGC1, SPT14, KAP120, ERG10, VTC3, HAT1, YPR015C, VMA13,
YPR064W, PIS1, CTR1, SGE1, COX1, AI4, AI5_ALPHA, AI5_BETA, FRT2, SWD1, YAR068W, CHS3, CDS1, TIP1, AAC3, KHA1, ARG3, BNA3, YCL019W, LYS20, YJR027W, YLR264C-A, NME1, MNC1, AAP1,
YJR029W, YLR410W-B, MIN7, YPR170W-B

RNA-seq analysis - WT vs TF Deletion (indirect evidence; PMID 37643155). Strain MEP. Condition: YPD,log: Cells were grown in YP + 2% glucose (YPD) at 30°C, 200 rpm and harvested at log phase as a young control. Genes negatively regulated (275):
VID24, ARA1, TAF5, ARC40, GPX2, TSC10, APE3, CTP1, PHO89, MAL33, FYV5, APA1, YCP4, ARE1, SNF3, STF1, PCL2, RRP42, TMA17, PMT5, YDL085C-A, SYO1, KCS1, HEM13, PPH3,
UBC13, SND1, UPC2, AHA1, HEM1, AKR1, PHM6, SUR2, YPQ2, TRR1, YPR1, ARO10, SIP1, PHO8, SLD5, EUG1, DSF1, MAK10, FRD1, URA3, TIR1, HEM14, BUD25, CHO1, ERG28,
FCY2, FCY22, RNR1, PTP3, SCS2, LCP5, YER134C, COX15, SPI1, HSP12, IRC7, COS12, ZRT1, MIG2, SUT1, TIP20, ROG1, SLD3, MRH4, SDS23, MIG1, SCW11, ATE1, ERG26, UGA1,
GSC2, YGR035C, SCM4, ERG25, UTP22, ERG1, RNR4, PCT1, TRX2, COQ6, ERG11, RRM3, MSC7, BCD1, NCP1, YHK8, RRP4, ERG7, IPI1, SPL2, ARO9, IMP3, SKG6, DBP8, OYE2,
ERG9, SKN7, SET5, COA1, ASG1, COX5B, UTP25, CAB2, RNR3, TIR3, GTT1, OPT1, PHO90, YJL193W, JJJ2, GCD14, RNR2, RRN7, AVT1, ANB1, CYC1, LIA1, OPI3, SOD1, JHD2,
DAN1, PTK1, PIR1, APE1, STB6, NUP100, MSN4, LAC1, PRY2, DBP7, TRK2, TRM2, UTP30, LAS1, PAM17, YKR075C, BAS1, HSU1, YEH1, PSR1, ORC3, SSL1, BMT6, LAM6, RFU1,
ERG27, TFS1, YLR179C, COQ9, CRR1, UCC1, MAP1, EXG1, ATG33, ARC18, ATG23, DIF1, CAR2, YML131W, ERG13, DAT1, TUB1, HMG1, HUG1, RRN11, ERG5, FMS1, CCS1, ADH3, YMR090W,
UTP15, YMR196W, CEF1, MLO1, YMR253C, SCS7, PRM15, ATR2, LIP1, UPA2, FET4, EGT2, EMW1, TOS6, PDR17, YIF1, NNR1, GCR2, UBP10, YNL165W, NAF1, NCS2, CYB5, LAT1, RCF2,
BUD17, ZRG17, YNR064C, DSE4, FRE7, ATG19, GPM3, RCL1, CSI2, TIR2, HMS1, IRC23, CDC21, TGL5, OST2, CAT5, GSP2, ISU2, WTM2, WTM1, KIN4, MCH5, SLY41, FAA1, PMT3,
MIP1, VMA4, MRS2, TEA1, YOR342C, VTS1, PDE2, CLN2, MMT2, FLC1, HRR25, SVS1, KIP2, GIP3, HHO1, YPL068C, MRX11, YPL039W, TRM44, ERG10, SKS1, RET3, YPR015C, ARP7, VMA13,
TIP41, YPR063C, ISR1, PIS1, CTR1, NOC4, SGV1, DPM1, RPC82, SNC1, PRM9, ROX3, RIB1, RRN6, ALK2, MNN2, SCO2, HSP26, AAC3, POL30, UTP18, SNR45, MIN7, CMI8, YPR170W-B

RNA-seq analysis - WT vs TF Deletion (indirect evidence; PMID 37643155). Strain MEP. Condition: YPD,48h: Cells were grown in YP + 2% glucose (YPD) at 30°C, 200 rpm and mother cells were harvested 48h after estradiol addition (added at 2h post-inoculation). Genes positively regulated (566):
CNS1, YSY6, SMY2, PYC2, SWC5, DUT1, SHG1, MIC12, SLM6, MRPL37, RIF1, DPB3, PAF1, MRPL27, MRC1, FYV5, SPB1, GRX1, HBN1, AGP1, KCC4, MATALPHA2, IMG1, BUD23, ACL1,
TVS1, IMG2, YCR087C-A, HMRA1, NOP6, NHP2, GLE1, ASF2, ARF1, INH1, PAR32, SAS10, RPC53, SCM3, STF1, TMA17, BUG1, SRP14, BDF2, PEX19, UBC9, USO1, LHP1, KNH1, STP4,
MRP10, DBP10, RPT2, MED2, YRB1, NSI1, RAD28, MIX14, KRS1, DET1, DOS2, RRP8, SSS1, SLU7, DPB4, GIR2, ACL4, CWC15, HSP42, NGG1, UBC1, CSN9, SPC19, COQ4, IVY1,
YDR248C, GLO2, DON1, YDR274C, MTH1, ZIP1, RTT103, MHR1, SUM1, DAD4, TIM11, SKP1, MRPS28, PAL1, SPC110, CNL1, SEM1, ESF1, COI1, NKP1, RVS167, SPT3, NCB2, MRP20, CAD1,
DYN2, TIF35, TFB3, SPP41, PRP3, CWC21, VPS72, SPG3, RBA50, QCR7, IRC4, AFG1, IES6, RAD23, TIM9, EAF5, UBC8, GIM4, NOP16, GPA2, SMB1, CHZ1, CAJ1, PET117, GPP2,
THO1, LDM1, MAM1, YER137C, LSM5, UBP3, BUR6, SPT2, FMP32, YPT1, BUD27, GNA1, HSP12, MSH4, LOC1, YPI1, RPN11, MIC19, AIP5, RRT5, QCR6, PHO4, RSC8, KGD4, HXK2,
RTF1, TAN1, EDC1, NCS6, KEX1, COX13, COX4, YGL185C, SPO74, YRB30, PEX14, YGL138C, GPG1, YGL108C, ARC1, SRM1, LIF1, PYC1, DST1, MIG1, RPL24A, CGR1, STF2, SEC9, SNU71,
DPC29, ERV1, MTE1, FMP48, SPR3, UPF3, SLX9, GCD2, MRP13, CLB1, DAM1, SYF2, YGR130C, ENP2, RPL24B, YGR153W, CLC1, CBP4, TFG1, CIR1, YGR210C, RSM27, AMA1, SMI1, BNS1,
MPC3, LSC2, SDA1, MGA1, NOP19, PUP2, RAD2, TNA1, EFG1, TAF1, RTT102, CWC22, PXR1, BIO2, SBP1, SNF6, TIM10, VMA10, DOG1, INM1, CUP1-2, CPR2, VMA22, PTC7, LRP1,
GAR1, HXT1, PAL2, LSM12, ANS1, YHS7, CRP1, RTT107, KEL1, EGD2, NVJ1, AIM20, MLP2, REV7, TPM2, OM45, ASG1, RRT14, STH1, POG1, QDR2, HOS4, FMC1, RSM25, YRB2,
FAF1, SNL1, DJP1, DSN1, RPR2, YIR016W, INA22, NRE1, YJL213W, GON7, AIM23, URA2, MTC1, ALB1, ASF1, PAM16, TMA22, LSM8, BNA1, UTR1, ISY1, NPA3, BNA2, SFC1, NNF1,
SGM1, MGM101, URA1, MNN4, MIA40, MTR2, COY1, EBP2, SDH1, LTV1, SRP21, SBA1, RAD27, HAP4, RRP14, AAN1, YKL063C, BLI1, ASK1, VPS24, MAE1, TFA1, SKA1, MFI2, DID4,
MEH1, MIC60, NTR2, RQT4, RPC37, DAL80, DID2, TFA2, DAD2, MLP1, SPA2, COX17, SNF7, FCF2, IES3, FYV7, BUD20, SIC1, SRN2, PUT1, RNH203, APS1, CBF5, HCR1, COA4,
IFH1, FAR10, CMG1, RSO55, YHC1, CDA1, IMH1, CWC24, TMA10, DIC1, URA4, LSM3, FPR4, NDI1, YML108W, TAF13, UTP14, ATP18, FPR3, COG8, MFT1, RCF1, PSP2, MRPL39, BUD22,
EIS1, SUB1, MCM1, IOC4, CSM3, NAT4, MOT3, VPS20, SEG1, EUC1, YMR114C, HOT1, PAI3, SIP18, MRPL24, ICY1, CEF1, ESC1, TAF7, TRI1, CUS1, YHM2, ADG3, COA6, GFD1,
COX7, TIF11, SAP30, TMA23, ZDS1, JNM1, GLC8, KRI1, MRPS18, PUS4, RFC3, CUS2, LTO1, YNL234W, PDR16, JJJ1, PPN2, IES2, KAR1, RHO5, MDG1, CUZ1, PGA2, ALF1, EAF7,
FYV6, RPC19, NOP15, RAS2, NST1, TOP2, TPM1, ARP5, SNI445, BDP1, YNL034W, HHT2, HHF2, YNL018C, PBI2, ATP23, MRPL50, MPP6, BRE5, ESF2, HPF1, NOP8, RIB4, HRT1, MDH2,
RPS19A, PTH4, ZEO1, INO4, TRM10, MHF1, REX4, ATP19, PSH1, PRE6, OPI10, MDM38, TOP1, TSR3, PEP12, RSB1, ETT1, TMC1, NOB1, YNG1, RTS2, BUD21, WHI5, TMA46, YOR097C,
RGS2, RIO1, LEO1, SME1, SYC1, IES4, TOA1, SLK19, AIM41, RUD3, ABP140, TMA16, CDC31, RPN8, DSE3, HRK1, TPO4, MOD5, RFM1, PLP2, RRP36, RRS1, SNU66, TYE7, SNX3,
HAP5, PRE10, GDH1, BBP1, GYP5, YAR1, SUI3, BMS1, DDC1, NAB3, MF(ALPHA)1, CTI6, AIM44, NOP53, TAF14, SPC29, CAR1, YPL108W, DPC25, SYH1, GLR1, CWC27, LGE1, ARL3, NOP4,
SKS1, MRPS16, RQC2, RLF2, GLN1, MAK3, ROX1, SUA7, YPR099C, MRPL51, SPN1, MEP3, RRP15, SUE1, TDA6, VPS4, CSA1, HED1, SNR81, PEX22, CYC3, FUN12, MTW1, MAK16, SWC3,
MIX23, MAP2, HOI1, PTH2, SAS3, ECM13, FUI1, PRE7, YBL029W, LDB7, HTA2, ECM15, HHF1, ATP3, GIP1, PRP6, PRY1, PRY3, LOG1, COQ21, YCL012C, YAR010C, LSO2, DPI8, YLR157C-C,
YLR154C-H, GIP2, VMA9, SPO24, YLR159C-A, ADF1, RDN5-1, YDL007C-A, CMI8, YER145C-A, DPC13, RDN5-2, RDN5-4, RDN5-5, YHR054C-B, YJR107C-A

RNA-seq analysis - WT vs TF Deletion (indirect evidence; PMID 39915438). Strain W303. Condition: 0 min: RNA-seq performed in YPAD medium. Overnight cultures were diluted in fresh YPAD and grown for 3 h. Cells were then synchronized in G1 by α-factor treatment for 2 h, washed once in YPAD, and released into YPAD containing 200 mM hydroxyurea (HU). Samples were collected at t=0min: immediately after α-factor synchronization (pre-HU release). Genes negatively regulated (686):
SEO1, YAL064W, YBR096W, FES1, CMD1, YBR138C, ADH5, ARA1, TBS1, TOS1, ARL1, TYR1, UMP1, COS111, DUR12, AME1, MET8, SDS24, PCS60, ERT1, YBR242W, GPX2, YPT10, TSC10, DUG2,
